MNXR155512: Diacylglycerol acylhydrolase (18:2(9Z,12Z)/22:6(4Z,7Z,10Z,13Z,16Z,19Z))

Reaction: 1,2-Diacyl-sn-glycerol(18:2(9Z,12Z)/22:6(4Z,7Z,10Z,13Z,16Z,19Z)) + H2O = 1-acylglycerol (18:2(9Z,12Z)) + (4Z,7Z,10Z,13Z,16Z,19Z)-docosahexaenoate
Not balanced or not checked.
Compounds:
- 1,2-Diacyl-sn-glycerol(18:2(9Z,12Z)/22:6(4Z,7Z,10Z,13Z,16Z,19Z)) (MNXM1091560; biggM:12dgr182n6226n3)
- H2O (WATER; mnx:WATER), H2O, charge 0, SMILES [H]O[H]
- 1-acylglycerol (18:2(9Z,12Z)) (MNXM1093335; biggM:mag182n6)
- (4Z,7Z,10Z,13Z,16Z,19Z)-docosahexaenoate (MNXM7161; chebi:77016), C22H31O2, charge -1, SMILES CC/C=C\C/C=C\C/C=C\C/C=C\C/C=C\C/C=C\CCC(=O)[O-]

The same reaction in each source database:
- BiGG DAGAH_LNA_DHA_c (Diacylglycerol acylhydrolase (18:2(9Z,12Z)/22:6(4Z,7Z,10Z,13Z,16Z,19Z))): H+ + Cervonic acid, C22:6 n-3 + 1-acylglycerol (18:2(9Z,12Z)) = H2O H2O + 1,2-Diacyl-sn-glycerol(18:2(9Z,12Z)/22:6(4Z,7Z,10Z,13Z,16Z,19Z))
